Glycine biosynthesis in Corynebacterium diphtheriae (strain ATCC 700971 / NCTC 13129 / Biotype gravis)

Class: Amino-acid biosynthesis

Sub-pathway: glycine from L-serine
Step 1 of 1: Serine hydroxymethyltransferase, gene glyA (DIP0932), UniProt Q6NI47, EC 2.1.2.1
  (6R)-5,10-methylene-5,6,7,8-tetrahydrofolate + glycine + H2O = (6S)-5,6,7,8-tetrahydrofolate + L-serine [RHEA:15481]
  Cofactors: pyridoxal 5'-phosphate
  Location: Cytoplasm
  Evidence for the pathway: by sequence model
